Ptprb (MGI:MGI:97809)
Organism: Mus musculus
Type: Gene Ontology causal activity model

Other statements:
- Ptprb (part of signaling receptor complex) [sequence orthology: PMID 23382219]